Kinetic measurements of one enzymatic reaction
Medicago sativa: naringenin-chalcone synthase (EC 2.3.1.74), CHS2 (P30074). Source: Expanding the biosynthetic repertoire of plant type III polyketide synthases by altering starter molecule specificity (PMID 11959984).
  - forward direction; recombinant; pH 7, 25 °C; concentration(Phenylpropionyl-CoA) 5e-07 to 0.00018 M, concentration(Malonyl-CoA) 0.0005 M, kcat 0.0825 s^-1, Km(Phenylpropionyl-CoA) 4.9e-06 M, kcat/Km(Phenylpropionyl-CoA) 1.684e+04 M^-1 s^-1
  - forward direction
Ruta graveolens: acridone synthase (EC 2.3.1.159), ACS2 (Q9FSC0). Source: Expanding the biosynthetic repertoire of plant type III polyketide synthases by altering starter molecule specificity (PMID 11959984).
  - forward direction; recombinant; pH 7, 25 °C; Km(Phenylpropionyl-CoA) 3e-05 M, concentration(Phenylpropionyl-CoA) 5e-07 to 0.00018 M, kcat 0.027 s^-1, kcat/Km(Phenylpropionyl-CoA) 900 M^-1 s^-1, concentration(Malonyl-CoA) 0.0005 M

Reaction: 3 Malonyl-CoA + Phenylpropionyl-CoA <-> 4 Coenzyme A + 3 CO2 + 3-Phenylpropionyl chalcone (SABIO-RK)